Fuberidazole: biotransformation pathway (enviPath, EAWAG-SOIL)

Results of aerobic route and rate of degradation laboratory studies carried out at 20􀁱C and 50% Maximum water holding capacity dosed with [C14 phenyl] fuberidazole were available for four soils. The major (>10%AR) metabolite 2-carboxybenzimidazole (M01, 1- methylbenzimidazole-2-carboxylic acid) was formed in these studies at up to 15.4% AR at 120 days in the sand soil. The minor metabolite 2- acetylbenzimidazole (M11, 1-(1-methylbenzimidazole-2-yl)eyhan-1-one) was formed at a maximum of 5.9%AR at day 62 in the silt soil (it was not > 5% AR at two consecutive sampling times). Other metabolites were not identified, but the sum of these never accounted for > 6.1% AR at any sampling point and in samples where the results were reported there were 3 resolved components. At day 90, CO2 represented 3.1-16.1% AR and unextracted radioactivity accounted for 40.5-53 % AR.